Reaction: NADH + hexacosanoate + 2 H(+) = hexacosanal + NAD(+) + H2O
Mass and charge balanced.

The same reaction in each source database:
- ModelSEED: H2O + NAD + hexacosanal = NADH + 2 H+ + hexacosanoate

Names: aldehyde dehydrogenase [NAD(P)+]; ALDEHYDE-DEHYDROGENASE-NADORNOP+-RXN.c.metaexp.CPD-7832_CPD-7883_NAD_NADH; ALDH; aldehyde:NAD(P)+ oxidoreductase; aldehyde dehydrogenase [NAD(P)(+)]
EC numbers: 1.2.1.5 (aldehyde dehydrogenase [NAD(P)(+)])
Source identifiers: ModelSEED rxn19112
MetaNetX MNXR175282
